TNR mutation
KEGG variant 7143v1, Homo sapiens
Type: Loss of function
Gene: TNR  tenascin R

Variations
  mutations; OmimVar: 601995

Networks
  Integrin signaling (nt06548)

Diseases
  Nonprogressive neurodevelopmental disorder with spasticity and transient opisthotonus (H03007)

References
  Wagner M et al. Loss of TNR causes a nonprogressive neurodevelopmental disorder with spasticity and transient opisthotonus. Genet Med 22:1061-1068 (2020) doi:10.1038/s41436-020-0768-7
